Biotransformation rule bt0306: Cyclopropanecarboxylate derivative -> Crotonate derivative (EAWAG-BBD)

Aerobic Likelihood: Unlikely
EAWAG-BBD Reaction(s):
- 1-Aminocyclopropane-1-carboxylate (NC1(CC1)C([O-])=O) + H2O => 2-Oxobutanoate (CCC(=O)C([O-])=O) + NH3; catalysed by 1-aminocyclopropane-1-carboxylate deaminase (EC 3.5.99.7); rule bt0391: primary Imine to Aldehyde; reference: Walsh C, Pascal RA Jr, Johnston M, Raines R, Dikshit D, Krantz A, Honma M. Biochemistry (1981) 20(26): 7509-19.
- Cyclopropanecarboxyl-CoA (CC(C)(COP(O)(=O)OP(O)(=O)OCC1OC(C(O)C1OP(O)(O)=O)n1cnc2c(N)ncnc12)C(O)C(=O)NCCC(=O)NCCSC(=O)C1CC1) => Crotonoyl-CoA (C\C=C\C(=O)SCCNC(=O)CCNC(=O)[C@H](O)C(C)(C)COP(O)(=O)OP(O)(=O)OC[C@H]1O[C@H]([C@H](O)[C@@H]1OP(O)(O)=O)n1cnc2c(N)ncnc12); catalysed by cyclopropanecarboxyl-CoA decyclase (EC 5.5.1.-); reference: Toraya T, Oka T, Ando M, Yamanishi M, Nishihara H. Appl Environ Microbiol (2004) 70(1): 224-8.
Comments:
This rule handles cyclopropanecarboxylate ring opening. CoA ligation to the terminal carboxyl group occurs prior to ring opening but is bypassed in this rule for simplification.
Enzymes whose known reactions match this rule in silico (enviLink):  (EC 5.5.1.-).